Zolpidem
Danio rerio, Comparative Toxicogenomics Database, MeSH D000077334

Zolpidem results in decreased expression of mRNA:
- fabp10a (PMID 25663337)

Effects on cell and tissue processes:
- Zolpidem affects embryonic organ development, in Embryo, Nonmammalian, Spine (PMID 25663337)
